Possible Homo sapiens genes, matched automatically to the figure's text: ATP8A2, WDTC1, HK1, GCK, HK2, HK3, SCN5A, APRT, MFAP1

Caption: Overall, 3965 proteins were identified and 1029 were differentially expressed between the groups. IVF5%O2-generated blastocysts had 334 proteins upregulated relative to the control (flushed blastocyst), while 499 proteins were upregulated on IVF20%O2 embryos, with 85% overlap. Six glycolytic proteins had different levels in IVF embryos compared to control. Hexokinase 2 (HK) and triosephosphate isomerase 1 (TPI) were upregulated, while 2,3-bisphosphoglycerate mutase (BPGM), pyruvate kinase (PK), and lactate dehydrogenase B (LDHB) were downregulated in both IVF groups compared to in vivo generated blastocysts. In addition, lactate dehydrogenase A (LDHA) isoenzyme was upregulated only in IVF5%O2 blastocysts compared to control. Three proteins involved in the pentose phosphate pathway were different between IVF embryos and control embryos. Glucose 6-phopshate dehydrogenase (G6PD) was decreased in both IVF groups, while phosphoribosyl pyrophosphate synthetase 1 (PRPS1) and transaldolase 1 (TALDO1) were higher in IVF5%O2-generated blastocysts compared to control. Four proteins associated with TCA cycle were significantly dysregulated in IVF-generated embryos. Succinyl-CoA ligase α (SUCLG1) was significantly upregulated in both IVF group compared to in vivo embryos. The remaining proteins were dysregulated only in IVF20%O2–generated embryos compared to control: pyruvate dehydrogenase (PDHA1), aconitase (ACO2), and succinyl-CoA ligase β (SUCLG2) were upregulated, while citrate synthase (CS) was downregulated. Proteins are highlighted in blue color, if they were statistically different (p<0.05) in both IVF groups compared to control; yellow color indicates changes of only IVF5%O2-generated blastocysts vs in vivo embryo; red color indicates changes of only IVF20%O2-generated blastocysts vs in vivo embryo; black arrows represent the directionality of the interaction (increased or decreased). Figure 5—source data 1.The proteomic analysis data ().
Paper: Murine blastocysts generated by in vitro fertilization show increased Warburg metabolism and altered lactate production. Seok Hee Lee, et al. eLife. 2022;11:e79153. PMC9519152, F5
Pathway figure: Analysis of glycolysis, pentose phosphate pathway (PPP) and tricarboxylic acid (TCA) cycle proteins dysregulated in in vitro fertilization (IVF)-generated blastocysts vs control
